MNXR191555: R09799

Reaction: nitric oxide (MNXM1107902) + NH4(+) (MNXM729302) + 3 e(-) (MNXM861) = hydrazine (MNXM728383) + H2O (WATER)
Not balanced or not checked.
Compounds:
- nitric oxide (MNXM1107902; chebi:16480), NO, charge 0, SMILES [N]=O
- NH4(+) (MNXM729302; chebi:28938), H4N, charge 1, SMILES [H][N+]([H])([H])[H]
- e(-) (MNXM861; chebi:10545)
- hydrazine (MNXM728383; chebi:15571), H4N2, charge 0, SMILES [H]N([H])N([H])[H]
- H2O (WATER; mnx:WATER), H2O, charge 0, SMILES [H]O[H]

The same reaction in each source database:
- MetaCyc RXN-13580: nitric oxide + ammonium + 2 H+ + 3 E- => hydrazine + H2O
- ModelSEED rxn16640 (R09799): NH3 + 2 H+ + NO + 3 e- = H2O + Hydrazine
- ModelSEED rxn39959: NH3 + 2 H+ + NO + 3 e- = H2O + Hydrazine
